Ligand: α-neoendorphin
Type: peptide

Targets:
δ receptor [Oprd1] (agonist, full agonist; pIC50 8.0; mouse; PMID 8393575)
κ receptor [Oprk1] (agonist, full agonist; pIC50 10.0; mouse; PMID 8393575)
κ receptor [Oprk1] (agonist, full agonist; pKi 8.9-10.0; rat; PMID 8240268, 8234341)
κ receptor [OPRK1] (agonist, full agonist; pKi 8.3-10.2; human; PMID 7869844, 7624359)